Pathway: L-methionine biosynthesis via de novo pathway
Organism: Kluyveromyces lactis (strain ATCC 8585 / CBS 2359 / DSM 70799 / NBRC 1267 / NRRL Y-1140 / WM37) (Yeast) (Candida sphaerica)

Class: Amino-acid biosynthesis

Sub-pathway: L-homocysteine from O-acetyl-L-homoserine
Member: Homocysteine/cysteine synthase, gene MET17 (KLLA0D04037g), UniProt Q92441, EC 2.5.1.47, 2.5.1.49
  O-acetyl-L-homoserine + methanethiol = L-methionine + acetate + H(+) [RHEA:10048]
  O-acetyl-L-homoserine + hydrogen sulfide = L-homocysteine + acetate [RHEA:27822]
  O-acetyl-L-serine + hydrogen sulfide = L-cysteine + acetate [RHEA:14829]
  Cofactors: pyridoxal 5'-phosphate
  Location: Cytoplasm
  Function: Catalyzes the conversion of O-acetyl-L-homoserine (OAH) into homocysteine in the methionine biosynthesis pathway. Also catalyzes the conversion of O-acetylserine (OAS) into cysteine, the last step in the cysteine biosynthesis pathway.
  Evidence for the pathway: by similarity
